Molecular mechanisms of ferroptosis
Targeting Programmed Cell Death in Depression: A Review of Traditional Chinese Medicine Interventions Based on Preclinical Evidence. Huanhuan Jia, et al. Neuropsychiatr Dis Treat. 2026;22(NA). PMC12998926, F5

Molecular mechanisms of ferroptosis. Ferroptosis involves three key pathways: dysregulated iron metabolism, lipid peroxidation, and failure of antioxidant defense. In iron metabolism, abnormal activation of TFR1 leads to iron overload, triggering the Fenton reaction to generate ROS; NCOA4-mediated ferritinophagy results in the degradation of ferritin and the release of free Fe2+, which together promote ferroptosis. In the lipid peroxidation pathway, PUFAs are converted to PUFA-PLs via ACSL4 and LPCAT3; the Fenton reaction activates LOXs, which catalyze the formation of lipid peroxides (PUFA-PL-OOH), directly inducing ferroptosis. The failure of the antioxidant defense system, however, cannot prevent this process. Among them, System Xc− mediates cystine uptake for GSH synthesis; GSH, as an essential substrate, maintains the activity of GPX4, which is responsible for reducing lipid peroxides. Depletion of GSH or decreased GPX4 expression causes the collapse of this defense system, collectively leading to cell death. This diagram was created at https://www.biorender.com

Automatic matches of the figure's words to Homo sapiens gene names (unchecked): TF, SLC7A11, STEAP3, ACSL4, LPCAT3, NCOA4, GPX4, SLC3A2
